Organism: Homo sapiens

Regulation collected from pathway and interaction resources:
- [this gene product] ([this gene product]) acts on [this gene product] [Baccin2019, CellChatDB, CellPhoneDB, ICELLNET, Lit-BM-17; PMID 11279107, 21982860]
- MAGI1 (Membrane-associated guanylate kinase, WW and PDZ domain-containing protein 1) acts on [this gene product] [Cellinker; PMID 20298433]
- ROBO3 (Roundabout homolog 3) acts on [this gene product] [Cellinker; PMID 32589946]
- SELPLG (P-selectin glycoprotein ligand 1) acts on [this gene product] [CellTalkDB, Fantom5, STRING, iTALK; PMID 32196115]
- Signalling regulators without a cited paper, each activates [this gene product]: HERPUD1, TNF [Wang]

Intercellular roles and location: adhesion, cell adhesion, cell surface, cell surface ligand, intracellular, ligand, plasma membrane, plasma membrane transmembrane, tight junction, transmembrane, transmembrane predicted

Target: ESAM
Identifier: Q96AP7
Protein name: Endothelial cell-selective adhesion molecule